Candidate Homo sapiens genes, from OCR of the figure and alias matching: IL1B, IL17RC, IL21R, IL23R, IL16

Caption: Targeting the Th17 pathway. Helper T (Th) 17 cells are derived from naïve CD4+ T cells under the control of transforming growth factor (TGF)-β, interleukin (IL)-6, and IL-23 during stimulation by cognate antigen. These cytokines also stimulate Th 17 cells to produce IL-21, which affects Th17 cells themselves to activate a specific transcription factor, RORγt through autocrine regulation. Other proinflammatory cytokines, IL-1β and tumor necrosis factor (TNF)-α, may also promote Th17 development. RORγt regulates both Th17 cell differentiation and production of Th17-signature cytokines, IL-17A, IL-17F, IL-21, and IL-22. Among these cytokines, IL-17A and IL-17F play pivotal roles in the pathogenesis of asthma and share a common receptor subunit, IL-17 receptor A (IL-17RA), and IL-17 receptor C (IL-17RC). Several inhibitors of Th17 pathway are currently under clinical investigation.G-CSF, granulocyte colony-stimulating factor; GM-CSF, granulocyte macrophage colony-stimulating factor; IL-1R, IL-1 receptor; IL-6R, IL-6 receptor, Treg, regulatory T.
Paper: Th17-Associated Cytokines as a Therapeutic Target for Steroid-Insensitive Asthma. Yuko Morishima, et al. Clin Dev Immunol. 2013;2013:609395. PMC3886588, F1
Pathway figure: Targeting the Th17 pathway
